superpathway of L-tyrosine biosynthesis

Source: MetaCyc pathway diagram

Processes:
1. H2O + phosphoenolpyruvate + D-erythrose 4-phosphate <=> 3-deoxy-D-arabino-heptulosonate 7-phosphate + phosphate
   catalysed by: AroG (needs or is activated by Fe2+) (inhibited by 2-phospho-D-glycerate, L-dihydrophenylalanine, 2,3-diphospho-D-glycerate, 3-methylphosphoenolpyruvate, phe, 3-propylphosphoenolpyruvate, ala, β-2-thienyl-D,L-Alanine); AroF (inhibited by 3-deoxy-D-arabino-heptulosonate 7-phosphate, phosphate, tyr); AroA (needs or is activated by Cd2+, Co2+) (inhibited by chorismate, p-hydroxymercuribenzoate, 3-bromopyruvate, Cu2+, prephenate); AroH (needs or is activated by Fe2+) (inhibited by trp)
2. 3-deoxy-D-arabino-heptulosonate 7-phosphate => 3-dehydroquinate + phosphate
   catalysed by: pentafunctional AROM polypeptide; AroB (needs or is activated by Zn2+, Co2+, NAD+) (inhibited by DAHP-o-methyl glycoside, NAD+, β-(2,6-anhydro-3-deoxy-D-arabino-heptulopyranosid)onate 7-phosphate, 3-deoxy-D-arabino-heptulosonate 7-phosphate, a oxygen substituted quinate, α-(2,6-anhydro-3-deoxy-D-arabino-heptulopyranosid)onate 7-phosphate, α-(2,6-anhydro-3-deoxy-D-arabino-heptulopyranosid)onate 7-phosphonate); AroB (needs or is activated by Mn2+, NAD+) (inhibited by Cd2+, NADH, Cu2+)
3. 3-dehydroquinate <=> 3-dehydroshikimate + H2O
   catalysed by: shikimate dehydrogenase [chloroplast]; AroD; QsuC; AroQ; periplasmic dehydroquinate dehydratase; QuiB; AroC; AroD (inhibited by acetate, 3-dehydroquinate, chloride, sodium tetrahydridoborate, succinate, diethylpyrocarbonate); pentafunctional AROM polypeptide
4. H+ + NAD(P)H + 3-dehydroshikimate => NAD(P)+ + shikimate
   catalysed by: YdiB
5. H+ + NADPH + 3-dehydroshikimate <=> shikimate + NADP+
   catalysed by: AroD; pentafunctional AROM polypeptide; AroE; shikimate dehydrogenase [chloroplast]
6. ATP + shikimate <=> ADP + shikimate 3-phosphate + H+
   catalysed by: AroL; shikimate kinase; AroI (needs or is activated by Mg2+) (inhibited by EDTA, ADP, p-hydroxymercuribenzoate, prephenate, shikimate 3-phosphate, chorismate); AroK; pentafunctional AROM polypeptide
7. phosphoenolpyruvate + shikimate 3-phosphate <=> phosphate + 5-enolpyruvoyl-shikimate 3-phosphate
   catalysed by: pentafunctional AROM polypeptide; AroE (needs or is activated by Cs+, Rb+, K+, ammonium, Na+, Li+) (inhibited by glyphosate); AroA (needs or is activated by phosphoenolpyruvate) (inhibited by pyruvate, PLP, 5-enolpyruvoyl-shikimate 3-phosphate, 3-bromopyruvate, glyphosate)
8. 5-enolpyruvoyl-shikimate 3-phosphate => phosphate + chorismate
   catalysed by: AroF; AroC (needs or is activated by FMNH2) (inhibited by (6S)-6-fluoro-5-enolpyruvoylshikimate 3-phosphate, (6R)-6-fluoro-5-enolpyruvoylshikimate 3-phosphate)
9. chorismate <=> prephenate
   catalysed by: AroA (inhibited by prephenate); TyrA (inhibited by tyr, prephenate); chorismate mutase; chorismate mutase [chloroplast] (needs or is activated by trp [chloroplast]) (inhibited by phe [chloroplast], tyr [chloroplast]); PheA (inhibited by prephenate, phe, (S)-2-hydroxyglutarate, 2,4,6-trinitrobenzene sulfonate, citrate); AroH (inhibited by prephenate); chorismate mutase [chloroplast] (needs or is activated by trp [chloroplast]) (inhibited by tyr [chloroplast], phe [chloroplast])
10. NAD+ + prephenate => NADH + 4-hydroxyphenylpyruvate + CO2
   catalysed by: TyrA (inhibited by tyr); NovF
11. 4-hydroxyphenylpyruvate + glu <=> 2-oxoglutarate + tyr
   catalysed by: aromatic amino acid aminotransferase I; PhhC; AtrD; tyrosine aminotransferase; tryptophan aminotransferase [cytoplasm]; AroJ (inhibited by glu); TAT; tyrosine aminotransferase (inhibited by (R)-3- (3,4-dihydroxyphenyl)lactate, α-aminooxy-β-phenylpropanoate, carboxymethoxylamine); AspC; TyrB (needs or is activated by PLP) (inhibited by tyr, leu, 3-methyl-2-oxobutanoate); tyrosine aminotransferase (inhibited by carboxymethoxylamine, (R)-3- (3,4-dihydroxyphenyl)lactate, α-aminooxy-β-phenylpropanoate)

Identifier: PWY-6630
